tribromsalan
Homo sapiens, Comparative Toxicogenomics Database, MeSH C004361

Interactions in context:
- tribromsalan inhibits the reaction [IYD protein results in increased metabolism of Monoiodotyrosine] (PMID 33352258)
